Pathway: AMP biosynthesis via de novo pathway
Organism: Helicobacter acinonychis (strain Sheeba)

Class: Purine metabolism

Sub-pathway: AMP from IMP
Step 1 of 2: Adenylosuccinate synthetase, gene purA (Hac_1353), UniProt Q17W85, EC 6.3.4.4
  IMP + L-aspartate + GTP = N(6)-(1,2-dicarboxyethyl)-AMP + GDP + phosphate + 2 H(+) [RHEA:15753]
  Cofactors: Mg(2+)
  Location: Cytoplasm
  Function: Plays an important role in the de novo pathway of purine nucleotide biosynthesis. Catalyzes the first committed step in the biosynthesis of AMP from IMP.
  Evidence for the pathway: by sequence model
